Pathway figure: Mitochondria in Liver Ischemia-Reperfusion Injury: From Aspects of Mitochondrial Oxidative Stress, Mitochondrial Fission, Mitochondrial Membrane Permeable Transport Pore Formation, Mitophagy, and Mitochondria-Related Protective Measures
Paper: The Role of Mitochondria in Liver Ischemia-Reperfusion Injury: From Aspects of Mitochondrial Oxidative Stress, Mitochondrial Fission, Mitochondrial Membrane Permeable Transport Pore Formation, Mitophagy, and Mitochondria-Related Protective Measures. Haifeng Zhang, et al. Oxid Med Cell Longev. 2021;2021:6670579. PMC8275408, F1
Possible Homo sapiens genes, matched automatically to the figure's text: HMGB1, TNF, MYD88

Caption: The arrows refer to the role of promotion, and the symbol of “┴” refers to the role of inhibition. Under the action of NADPH, O2 can produce O2•−, which is considered to be one of the most important ROS. On the one hand, O2•− can react with super NO to produce ONOO−. On the other hand, two molecules of O2•− can generate H2O2 and one molecule of water under the action of SOD. The H2O2 obtains electrons from ferrous ions to generate HO. In addition, hypoxia leads to the accumulation of succinate and its metabolites. A large amount of accumulated succinate is oxidized by complex II and further transmits electrons to complex I and generates a large amount of ROS. Further, ROS passes through HMGB1-TLR1-MyD88-NF-κB signaling pathway stimulates the release of inflammatory factors and induces cell apoptosis.
